An enzyme class
Reactions measured:
- beta-D-Fructose 6-phosphate + D-Glyceraldehyde 3-phosphate <-> D-Xylulose 5-phosphate + D-Erythrose 4-phosphate
- D-Glyceraldehyde 3-phosphate + D-Sedoheptulose 7-phosphate <-> D-Ribose 5-phosphate + D-Xylulose 5-phosphate
- D-Glyceraldehyde 3-phosphate + D-Fructose 6-phosphate <-> D-Xylulose 5-phosphate + D-Erythrose 4-phosphate
- D-Xylulose 5-phosphate + Formaldehyde <-> D-Glyceraldehyde 3-phosphate + Dihydroxyacetone
- D-Ribose 5-phosphate + Aminofructose 6-phosphate <-> D-Sedoheptulose 7-phosphate + Iminoerythrose 4-phosphate
- D-Glyceraldehyde 3-phosphate + Sedoheptulose 7-phosphate <-> D-Erythrose 4-phosphate + D-Fructose 6-phosphate
- D-Glyceraldehyde 3-phosphate + Sedoheptulose 7-phosphate <-> D-Ribose 5-phosphate + D-Xylulose 5-phosphate
- D-Fructose 6-phosphate + Glycolaldehyde <-> D-Glyceraldehyde 3-phosphate + D-Xylulose
- D-Sedoheptulose 7-phosphate + Glyceraldehyde 3-phosphate <-> D-Ribose 5-phosphate + D-Xylulose 5-phosphate
- D-Xylulose 5-phosphate + D-Erythrose <-> D-Glyceraldehyde 3-phosphate + D-Fructose
- D-Sedoheptulose 7-phosphate + Glyceraldehyde <-> D-Ribose 5-phosphate + Xylulose
- D-Xylulose 5-phosphate + D-Ribose <-> D-Glyceraldehyde 3-phosphate + D-Sedoheptulose
- Sedoheptulose 7-phosphate + 3-Hydroxypyruvate <-> D-Fructose 6-phosphate + D-Erythrose
- Acetaldehyde + D-Xylulose 5-phosphate <-> D-Glyceraldehyde 3-phosphate + D-Erythrose
- H2O + D-Fructose 6-phosphate + 2 Hexacyanoferrate(III) <-> 2 H+ + D-Erythrose 4-phosphate + Glycolate + 2 Hexacyanoferrate(II)

EC 2.2.1.1, transketolase (SABIO-RK enzyme)
Other names: sedoheptulose-7-phosphate:D-glyceraldehyde-3-phosphate glycolaldehydetransferase; glycolaldehydetransferase
Class: Transferases > Transferring aldehyde or ketone residues > Transketolases and Transaldolases